Ligand: 13,14-Dihydro-15-keto PGF2a
Organism: Homo sapiens

Receptors in cell-cell communication lists:
PTGDR2 (Prostaglandin D2 receptor 2): listed by MetaLinksDB; metabolite activation; metabolite binding; score 800